sulfluramid
Danio rerio, Comparative Toxicogenomics Database, MeSH C063732

Sulfluramid results in increased expression of mRNA:
- abhd6a, adra1d, ankrd9, atf3, c1qtnf12, ccn1, cdkn1ca, coq10b, dhrs13a.2, her4.1, hspb6, hspb9, klf3, mcl1b, aspnat, nocta, nr4a1, pck1, ponzr3, ponzr4, prkg1b, rhcga, sec23b, sgk1, sgk2b, slc22a7a, slc25a25a, slc4a2a, sox3, tcap, tob1a, tob1b, tuft1a (PMID 39104825)

Sulfluramid results in decreased expression of mRNA:
- calb2b, gnb3a, gng13b (PMID 39104825)

Effects on cell and tissue processes:
- [sulfluramid affects embryo development] which affects anatomical structure development, in Embryo, Nonmammalian, Eye (PMID 39104825)
- [sulfluramid affects embryo development] which affects anatomical structure development, in Embryo, Nonmammalian, Heart (PMID 39104825)
- [sulfluramid affects embryo development] which affects anatomical structure development, in Embryo, Nonmammalian, Yolk Sac (PMID 39104825)
- [sulfluramid affects embryo development] which affects anatomical structure development, in Embryo, Nonmammalian, Brain (PMID 39104825)
- [sulfluramid affects embryo development] which affects caudal fin development, in Embryo, Nonmammalian, Animal Fins (PMID 39104825)
- sulfluramid affects embryo development, in Embryo, Nonmammalian (PMID 39104825)
